N(7)-methylguanine-tRNA biosynthesis in Chlamydia caviae (strain ATCC VR-813 / DSM 19441 / 03DC25 / GPIC) (Chlamydophila caviae)

Class: tRNA modification

Member: tRNA (guanine-N(7)-)-methyltransferase, gene trmB (CCA_00775), UniProt P59718, EC 2.1.1.33
  guanosine(46) in tRNA + S-adenosyl-L-methionine = N(7)-methylguanosine(46) in tRNA + S-adenosyl-L-homocysteine [RHEA:42708]
  Function: Catalyzes the formation of N(7)-methylguanine at position 46 (m7G46) in tRNA.
  Evidence for the pathway: by sequence model
